Important cellular functions and communication in the tipping point stage of brain aging
Identifying Tipping Points during Healthy Brain Aging through Single‐Nucleus Transcriptomic Analysis. Peiru Wu, et al. Adv Sci (Weinh). 2025 Nov;12(41). PMC12591157, F8

Important cellular functions and communication in the tipping point stage of brain aging. The top part represents the important intercellular communication at the tipping point. Arrow indicates blockage of communication and colored arrows represent functional changes due to ligand–receptor status next to them. The lower part shows representative functional enrichment and important pathways of glial cells at this stage. (Red represents upregulation blue represents downregulation.) This image was drawn by Figdraw

Candidate Homo sapiens genes, from OCR of the figure and alias matching: GPR37, CXCL1, PSAP, CXCR1
